Organism: Homo sapiens
Source: DisGeNet, disease

Members (40):
1. ABCC8, ACAT1, AGL, ALDOA, ALDOB, BAAT, BTD, ENO3, EPM2A, FBP1, FBP2, GAA, GBE1, GYG1, GYG2, GYS1, GYS2, HLCS, IVD, LAMP2, LDHA, MCEE, NHLRC1, OXCT1, PCCA, PCCB, PFKL, PFKM, PGAM2, PGK1, PGM1, PHKA2, PHKB, PHKG2, PRKAG2, PYGL, PYGM, SLC27A5, SLC2A2, SLC37A4

Category: Ketotic hypoglycemia